Reaction: (R)-propane-1,2-diol (MNXM1364596) + NADP(+) (MNXM5) = methylglyoxal (MNXM310) + NADPH (MNXM738702)
Not balanced or not checked.
Compounds:
- (R)-propane-1,2-diol (MNXM1364596; chebi:28972), C3H8O2, charge 0, SMILES C[C@@H](O)CO
- NADP(+) (MNXM5; chebi:58349), C21H25N7O17P3, charge -3, SMILES NC(=O)C1=CC=C[N+]([C@@H]2O[C@H](COP(=O)([O-])OP(=O)([O-])OC[C@H]3O[C@@H](N4C=NC5=C4N=CN=C5N)[C@H](OP(=O)([O-])[O-])[C@@H]3O)[C@@H](O)[C@H]2O)=C1
- methylglyoxal (MNXM310; chebi:17158), C3H4O2, charge 0, SMILES CC(=O)C=O
- NADPH (MNXM738702; chebi:57783), C21H26N7O17P3, charge -4, SMILES NC(=O)C1=CN([C@@H]2O[C@H](COP(=O)([O-])OP(=O)([O-])OC[C@H]3O[C@@H](N4C=NC5=C4N=CN=C5N)[C@H](OP(=O)([O-])[O-])[C@@H]3O)[C@@H](O)[C@H]2O)C=CC1

The same reaction in each source database:
- ModelSEED: NADP + (R)-1,2-Propanediol = NADPH + 3 H+ + 2-Oxopropanal

Names: alcohol dehydrogenase [NAD(P)+]; ALCOHOL-DEHYDROGENASE-NADP+-RXN.c.metaexp.CPD-8891_METHYL-GLYOXAL_NADP_NADPH; alcohol dehydrogenase [NAD(P)]; alcohol:NAD(P)+ oxidoreductase; aldehyde reductase (NADPH/NADH); retinal reductase; alcohol dehydrogenase [NAD(P)(+)]
EC numbers: 1.1.1.71 (alcohol dehydrogenase [NAD(P)(+)])
Source identifiers: ModelSEED rxn36306
MetaNetX MNXR181632
